Organism: Mus musculus

Ligands in cell-cell communication lists:
1. Wnt11 (Protein Wnt-11): listed by LIANA mouse consensus
2. Wnt5b (Protein Wnt-5b): listed by LIANA mouse consensus

Receptor: Klrg2
Protein name: Killer cell lectin-like receptor subfamily G member 2